Therapeutic Approach of Melatonin against Omicron and Some Other Variants of SARS-CoV-2
Potential Therapeutic Approach of Melatonin against Omicron and Some Other Variants of SARS-CoV-2. Rahima Begum, et al. Molecules. 2022 Oct;27(20):6934. PMC9609612, F5

Hypothetical pathways of melatonin and its metabolites in the treatment of COVID-19. (1) Melatonin has a direct free radical scavenging capacity. However, this effect is not receptor-dependent. (2) The metabolites of melatonin protect the COVID-19-infected cells from oxidative damage byexhibiting strong antioxidant effects. (3) Melatonin inhibits protein kinase A (PKA) and Ca2+signaling that could modulate gene transcription regulation and antioxidant enzyme concentration. (4) Melatonin may lower Ca2+ concentration, which can be influenced to regulate various mitogen protein kinases related to the PKC-mediated signaling pathway, i.e., extracellular signal-regulated kinase (ERK) and Jun N-terminal kinase (JNK), NF-κB, or PI3/Akt pathway activation, and thus modulate gene transcription. (5) Binding with MT1/MT2, melatonin activates the Nrf2 signaling pathway and inhibits free radicals, nitric oxide synthases, inflammatory cytokines, and oxidative stress.
